Reaction: Succinate + Acceptor <-> Fumarate + Reduced acceptor (SABIO-RK)

Ascaris suum: succinate dehydrogenase (ubiquinone) (EC 1.3.5.1), SDHD1 (P92507), SDHA2 (Q8WSR3), SDHD2 (Q8WSR2), SDHB (O44074), SDHB (O44074). Source: Electron-transfer complexes of Ascaris suum muscle mitochondria. III. Composition and fumarate reductase activity of complex II (PMID 2843227).
  - Reduced acceptor + Fumarate => Succinate + Acceptor; tissue muscle; rate law Michaelis-Menten; recombinant; pH 7.5, 25 °C; Vmax 0.0008167 mol s^-1 g^-1, Km(Fumarate) 0.00309 M, concentration(Fumarate) 0 to 0.01 M, concentration(Reduced acceptor) 0.0004 M, kcat 100 s^-1
Bos taurus: succinate dehydrogenase (ubiquinone) (EC 1.3.5.1). Source: Regulation of mitochondrial succinate dehydrogenase by substrate type activators (PMID 889791).
  - Acceptor + Succinate => Reduced acceptor + Fumarate; tissue heart; activated by Malonate; inhibited by Oxaloacetate; rate const. 0.00102 s^-1, concentration(Oxaloacetate) 4e-05 M, concentration(Malonate) 0.01 M
  - Succinate + Acceptor => Reduced acceptor + Fumarate; tissue heart; activated by Malonate; inhibited by Oxaloacetate; rate const. 0.001173 s^-1, concentration(Malonate) 0.005 M, concentration(Oxaloacetate) 4e-05 M
  - Acceptor + Succinate => Fumarate + Reduced acceptor; tissue heart; activated by Malonate; inhibited by Oxaloacetate; concentration(Malonate) 0.0025 M, rate const. 0.001383 s^-1, concentration(Oxaloacetate) 4e-05 M
  - Acceptor + Succinate => Reduced acceptor + Fumarate; tissue heart; activated by Malonate; inhibited by Oxaloacetate; concentration(Malonate) 0.001 M, concentration(Oxaloacetate) 4e-05 M, rate const. 0.00295 s^-1
  - Acceptor + Succinate => Reduced acceptor + Fumarate; tissue heart; activated by Malonate; inhibited by Oxaloacetate; rate const. 0.001303 s^-1, concentration(Oxaloacetate) 1.5e-05 M, concentration(Malonate) 0.004 M
  - Acceptor + Succinate => Fumarate + Reduced acceptor; tissue heart; activated by Malonate; inhibited by Oxaloacetate; rate const. 0.001422 s^-1, concentration(Malonate) 0.004 M, concentration(Oxaloacetate) 3e-05 M
  - Succinate + Acceptor => Reduced acceptor + Fumarate; tissue heart; activated by Malonate; inhibited by Oxaloacetate; concentration(Malonate) 0.004 M, rate const. 0.00144 s^-1, concentration(Oxaloacetate) 4.5e-05 M
  - Acceptor + Succinate => Fumarate + Reduced acceptor; tissue heart; activated by Malonate; inhibited by Oxaloacetate; concentration(Malonate) 0.004 M, concentration(Oxaloacetate) 6e-05 M, rate const. 0.002283 s^-1
  - Succinate + Acceptor => Reduced acceptor + Fumarate; tissue heart; activated by Malonate; inhibited by Oxaloacetate; rate const. 0.002917 s^-1, concentration(Malonate) 0.004 M, concentration(Oxaloacetate) 8e-05 M
  - Acceptor + Succinate => Reduced acceptor + Fumarate; tissue heart; activated by Fumarate; inhibited by Oxaloacetate; rate const. 0.001933 s^-1, concentration(Fumarate) 0.04 M, concentration(Oxaloacetate) 2.5e-05 M
  - Acceptor + Succinate => Reduced acceptor + Fumarate; tissue heart; inhibited by Oxaloacetate; rate law Inhibition; pH 7.4, 15 °C; Ki(Oxaloacetate) 2.13e-06 M
  - Acceptor + Succinate => Fumarate + Reduced acceptor; tissue heart; inhibited by Malonate; rate law Inhibition; pH 7.4, 15 °C; Ki(Malonate) 0.000166 M
  - Succinate + Acceptor => Reduced acceptor + Fumarate; tissue heart; activated by Malonate; inhibited by Oxaloacetate; concentration(Oxaloacetate) 4e-05 M, rate const. 0.0023 s^-1, concentration(Malonate) 0.0015 M
  - Succinate + Acceptor => Fumarate + Reduced acceptor; tissue heart; activated by Malonate; inhibited by Oxaloacetate; rate const. 0.0032 s^-1, concentration(Malonate) 0.004 M, concentration(Oxaloacetate) 0.0001 M
  - Succinate + Acceptor => Fumarate + Reduced acceptor; tissue heart; Kd(Succinate) 0.0008 M
  - Acceptor + Succinate => Fumarate + Reduced acceptor; tissue heart; Kd(Fumarate) 0.0064 M
Escherichia coli: fumarate reductase (menaquinone) (EC 1.3.5.4). Source: Variant tricarboxylic acid cycle in Mycobacterium tuberculosis: identification of alpha-ketoglutarate decarboxylase (PMID 16027371).
  - Reduced acceptor + Fumarate => Succinate + Acceptor
Helicobacter pylori: fumarate reductase (menaquinone) (EC 1.3.5.4).
  - Reduced acceptor + Fumarate => Succinate + Acceptor; 37 °C; Vmax 6.667e-05 ± 1.667e-06 M s^-1 g^-1, concentration(Fumarate) 0.0005 to 0.01 M, Km(Fumarate) 0.00083 ± 6e-05 M
  - Fumarate + Reduced acceptor => Succinate + Acceptor; rate law Competitive inhibition; 37 °C; concentration(Fumarate) 0.0005 to 0.01 M, concentration(Oxantel) 0.0001 M, Vmax 6.5e-05 ± 1.667e-06 M s^-1 g^-1, Km(Fumarate) 0.0022 ± 0.00026 M
Mycobacterium bovis: fumarate reductase (menaquinone) (EC 1.3.5.4). Source: Variant tricarboxylic acid cycle in Mycobacterium tuberculosis: identification of alpha-ketoglutarate decarboxylase (PMID 16027371).
  - Fumarate + Reduced acceptor => Acceptor + Succinate
Mycobacterium smegmatis: fumarate reductase (menaquinone) (EC 1.3.5.4). Source: Variant tricarboxylic acid cycle in Mycobacterium tuberculosis: identification of alpha-ketoglutarate decarboxylase (PMID 16027371).
  - Reduced acceptor + Fumarate => Succinate + Acceptor
Mycobacterium tuberculosis: fumarate reductase (menaquinone) (EC 1.3.5.4). Source: Variant tricarboxylic acid cycle in Mycobacterium tuberculosis: identification of alpha-ketoglutarate decarboxylase (PMID 16027371).
  - Fumarate + Reduced acceptor => Succinate + Acceptor
Neurospora crassa: succinate dehydrogenase (ubiquinone) (EC 1.3.5.1). Source: Succinate oxidase in Neurospora (PMID 4266173).
  - Acceptor + Succinate => Fumarate + Reduced acceptor; pH 7.5, 30 °C; Vmax 6.583e-06 ± 8.333e-08 mol s^-1 g^-1, Km(Succinate) 0.002 ± 0.0001 M
  - Acceptor + Succinate => Fumarate + Reduced acceptor; pH 7.5, 30 °C; Km(Succinate) 0.0022 M, Vmax 6.417e-06 ± 8.333e-08 mol s^-1 g^-1
Rattus norvegicus: succinate dehydrogenase (ubiquinone) (EC 1.3.5.1).
  - Acceptor + Succinate => Fumarate + Reduced acceptor; rate law Michaelis-Menten; 37 °C; Km(Succinate) 0.04081 M, Vmax 2.732e-10 mol/s
  - Succinate + Acceptor => Reduced acceptor + Fumarate; rate law Michaelis-Menten; 37 °C; Km(Succinate) 0.01622 M, Vmax 2.732e-10 mol/s, concentration(Al3+) 2e-05 M
Shewanella frigidimarina: succinate dehydrogenase (ubiquinone) (EC 1.3.5.1), fccA (P0C278). Source: Role of His505 in the soluble fumarate reductase from Shewanella frigidimarina (PMID 12093271).
  - Fumarate + Reduced acceptor => Acceptor + Succinate
  - Reduced acceptor + Fumarate => Acceptor + Succinate
  - Fumarate + Reduced acceptor => Succinate + Acceptor
  - Reduced acceptor + Fumarate => Succinate + Acceptor
  values for mutant H505A, pH 6.0, 25.0 °C: Km(Fumarate) 4.3e-05 M, kcat(Fumarate) 32 s^-1
  values for mutant H505A, pH 7.2, 25.0 °C: Km(Fumarate) 0.000109 M, kcat(Fumarate) 79 s^-1
  values for mutant H505A, pH 7.5, 25.0 °C: Km(Fumarate) 0.000129 M, kcat(Fumarate) 101 s^-1
  values for mutant H505A, pH 9.0, 25.0 °C: Km(Fumarate) 9e-06 M, kcat(Fumarate) 105 s^-1
  values for mutant H505Y, pH 6.0, 25.0 °C: Km(Fumarate) 2.2e-05 M, kcat(Fumarate) 354 s^-1
  values for mutant H505Y, pH 7.2, 25.0 °C: Km(Fumarate) 2.5e-05 M, kcat(Fumarate) 377 s^-1
  values for mutant H505Y, pH 7.5, 25.0 °C: Km(Fumarate) 1.7e-05 M, kcat(Fumarate) 363 s^-1
  values for mutant H505Y, pH 9.0, 25.0 °C: Km(Fumarate) 2.1e-05 M, kcat(Fumarate) 240 s^-1
Shewanella frigidimarina: succinate dehydrogenase (ubiquinone) (EC 1.3.5.1), fccA (Q07WU7). Source: Redox properties of flavocytochrome c3 from Shewanella frigidimarina NCIMB400 (PMID 10079073).
  - Reduced acceptor + Fumarate => Succinate + Acceptor; pH 6, 25 °C; concentration(Reduced acceptor) 0.2 M, concentration(unknown compound) 5e-07 M, kcat/Km(Fumarate) 1.5e+07 M^-1 s^-1, concentration(Fumarate) 0 to 0.00035 M, kcat 658 ± 34 s^-1, Km(Fumarate) 4.3e-05 ± 1e-05 M
  - Fumarate + Reduced acceptor => Succinate + Acceptor; pH 7, 25 °C; concentration(Fumarate) 0 to 0.00035 M, Km(Fumarate) 3.6e-05 ± 8e-06 M, concentration(Reduced acceptor) 0.2 M, kcat 587 ± 40 s^-1, kcat/Km(Fumarate) 1.6e+07 M^-1 s^-1, concentration(unknown compound) 5e-07 M
  - Reduced acceptor + Fumarate => Succinate + Acceptor; pH 7.2, 25 °C; concentration(Reduced acceptor) 0.2 M, Km(Fumarate) 2.5e-05 ± 2e-06 M, kcat 509 ± 15 s^-1, kcat/Km(Fumarate) 2.1e+07 M^-1 s^-1, concentration(Fumarate) 0 to 0.00035 M, concentration(unknown compound) 5e-07 M
  - Fumarate + Reduced acceptor => Acceptor + Succinate; pH 7.6, 25 °C; concentration(Reduced acceptor) 0.2 M, concentration(unknown compound) 5e-07 M, kcat/Km(Fumarate) 1.4e+07 M^-1 s^-1, kcat 409 ± 13 s^-1, Km(Fumarate) 2.9e-05 ± 3e-06 M, concentration(Fumarate) 0 to 0.00035 M
  - Fumarate + Reduced acceptor => Succinate + Acceptor; pH 8, 25 °C; kcat/Km(Fumarate) 1.9e+07 M^-1 s^-1, concentration(Fumarate) 0 to 0.00035 M, Km(Fumarate) 1.8e-05 ± 4e-06 M, concentration(unknown compound) 5e-07 M, concentration(Reduced acceptor) 0.2 M, kcat 345 ± 20 s^-1
  - Succinate + Acceptor => Reduced acceptor + Fumarate; pH 8, 25 °C; kcat/Km(Succinate) 272 M^-1 s^-1, concentration(unknown compound) 5e-07 M, concentration(Acceptor) 4e-05 M, concentration(Succinate) 0 to 0.01 M, Km(Succinate) 0.0022 ± 0.0004 M, kcat 0.6 ± 0.05 s^-1
  - Acceptor + Succinate => Fumarate + Reduced acceptor; pH 8.5, 25 °C; concentration(unknown compound) 5e-07 M, Km(Succinate) 0.0008 ± 0.0001 M, concentration(Acceptor) 4e-05 M, concentration(Succinate) 0 to 0.01 M, kcat/Km(Succinate) 933 M^-1 s^-1, kcat 0.7 ± 0.02 s^-1
  - Acceptor + Succinate => Fumarate + Reduced acceptor; pH 8.75, 25 °C; concentration(Acceptor) 4e-05 M, concentration(Succinate) 0 to 0.01 M, concentration(unknown compound) 5e-07 M, kcat/Km(Succinate) 727 M^-1 s^-1, kcat 0.4 ± 0.01 s^-1, Km(Succinate) 0.0006 ± 0.0001 M
  - Succinate + Acceptor => Fumarate + Reduced acceptor; pH 9, 25 °C; concentration(Acceptor) 4e-05 M, concentration(Succinate) 0 to 0.01 M, kcat/Km(Succinate) 675 M^-1 s^-1, concentration(unknown compound) 5e-07 M, kcat 0.73 ± 0.01 s^-1, Km(Succinate) 0.0011 ± 0.0001 M
  - Succinate + Acceptor => Fumarate + Reduced acceptor; pH 9.5, 25 °C; concentration(unknown compound) 5e-07 M, concentration(Succinate) 0 to 0.01 M, concentration(Acceptor) 4e-05 M, kcat 1.36 ± 0.05 s^-1, kcat/Km(Succinate) 544 M^-1 s^-1, Km(Succinate) 0.0025 ± 0.0002 M
  - Succinate + Acceptor => Fumarate + Reduced acceptor; pH 10, 25 °C; Km(Succinate) 0.0026 ± 0.0002 M, kcat/Km(Succinate) 362 M^-1 s^-1, concentration(Succinate) 0 to 0.01 M, kcat 0.95 ± 0.02 s^-1, concentration(Acceptor) 4e-05 M, concentration(unknown compound) 5e-07 M
Shewanella frigidimarina: succinate dehydrogenase (ubiquinone) (EC 1.3.5.1), fccA (Q07WU7). Source: Identification of the active site acid/base catalyst in a bacterial fumarate reductase: a kinetic and crystallographic study (PMID 10978153).
  - Reduced acceptor + Fumarate => Acceptor + Succinate; recombinant; pH 7.5, 25 °C; concentration(Fumarate) 0 to 0.00035 M, kcat 370 ± 10 s^-1, Km(Fumarate) 2.8e-05 ± 3e-06 M, concentration(Reduced acceptor) 8e-05 M
  - Fumarate + Reduced acceptor => Succinate + Acceptor; recombinant; pH 9, 25 °C; kcat 210 ± 13 s^-1, Km(Fumarate) 7e-06 ± 1.5e-06 M, concentration(Fumarate) 0 to 0.00035 M, concentration(Reduced acceptor) 8e-05 M
  - Reduced acceptor + Fumarate => Succinate + Acceptor
  - Fumarate + Reduced acceptor => Acceptor + Succinate
  - Reduced acceptor + Fumarate => Acceptor + Succinate
  - Fumarate + Reduced acceptor => Succinate + Acceptor